# Seclazone (USAN/INN)
KEGG drug D05810

Properties:
* Formula: C10H8ClNO3
* Exact mass: 225.0193
* Mol weight: 225.63

Efficacy:
* Anti-inflammatory, Uricosuric

Cross-references:
* CAS: 29050-11-1
* PubChem: 47207471
* LigandBox: D05810
* NIKKAJI: J20.103K
